Retroviral integrase (EC 2.7.7.-): catalytic mechanism

Retroviral Integrase (IN) catalyses viral DNA integration into the host chromosome by performing a series of DNA cutting and joining reactions. This enzyme activity takes place after virion entry into a cell and reverse transcription of the RNA genome into dsDNA. The Integrase reaction starts by the removal of two or three nucleotides from one or both ends of the viral DNA to expose 3'-hydroxyl groups. IN then catalyses the attack of the 3'-hydroyl groups to two phosphate groups of the host cell DNA, joining the two together.
Reference protein: Pro-Pol polyprotein, pol (P14350) of Human spumaretrovirus (SFVcpz(hu)) (Human foamy virus)
Reaction: DNA polyanion (CHEBI:83828) + hydroxide (CHEBI:16234) + DNA Polymer (CHEBI:X00680) => DNA Polymer (CHEBI:X00680) + DNA polyanion (CHEBI:83828) + hydroxide (CHEBI:16234)

Catalytic residues:
- Asp936 (Asp185 in PDB 4e7k chain A, CATH 3.30.420.10): activator, metal ligand, proton acceptor
- Asp879 (Asp128 in PDB 4e7k chain A, CATH 3.30.420.10): metal ligand
- Glu972 (Glu221 in PDB 4e7k chain A, CATH 3.30.420.10): activator, metal ligand, proton acceptor

Mechanism proposal 1 (rating 3 of 3): A hydroxide ion formed from aqueous solution attacks the phosphate on viral DNA (vDNA) through another water molecule. Two or three nucleotides from one or both ends of the vDNA are removed to expose 3'-hydroxyl groups. Another hydroxide ion then directly deprotonates the 3'-hydroxyl of the vDNA, which performs a nucleophilic attack on host DNA (hDNA), inserting itself into the host gene.
Step 1. A hydroxide ion activates an adjacent water molecule which then performs a nucleophilic attack on the phosphate group of the vDNA. Before the next step, the cleaved nucleotides (on the right) leave the active site and the host DNA binds in their place.
Step 2. A hydroxide ion deprotonates the 3'-hydroxyl of the vDNA, activating it for nucleophilic attack.
Step 3. The deprotonated 3' oxygen of vDNA performs a nucleophilic attack on the phosphate of the hDNA.
Chemical components: overall product formed, proton transfer, coordination to a metal ion, bimolecular nucleophilic substitution
References: doi:https://doi.org/10.1021/ct500570g; 3'-processing and strand transfer catalysed by retroviral integrase in crystallo. (PMID:22580823); doi:https://doi.org/10.1021/ja304601k

Mechanism proposal 2 (rating 1 of 3): Asp185 deprotonates and activates an adjacent water molecule which performs a nucleophilic attack on the phosphate of the viral DNA (vDNA), exposing a 3'-hydroxyl. The 3'-hydroxyl is deprotonated by a water molecule, activated by Glu221. The deprotonated 3' oxygen of vDNA performs a nucleophilic attack on the host DNA (hDNA), inserting itself into hDNA. This reaction is unlikely given the unfavourable geometry of Glu221 and Asp185.
Step 1. Asp185 deprotonates and activates an adjacent water molecule which performs a nucleophilic attack on the phosphate of the vDNA.
Step 2. Glu221 deprotonates a water molecule that then deprotonates the 3'OH of the vDNA activating it for nucleophilic attack.
Step 3. The deprotonated 3' oxygen of vDNA performs nucleophilic attack on the phosphate, inserting itself into the hDNA.
Chemical components: overall product formed, proton transfer, coordination to a metal ion, bimolecular nucleophilic substitution
References: 3'-processing and strand transfer catalysed by retroviral integrase in crystallo. (PMID:22580823); doi:https://doi.org/10.1021/ja304601k; doi:https://doi.org/10.1021/ct500570g

Mechanism proposal 3 (rating 1 of 3): The viral DNA (vDNA) is cleaved as a result of its phosphate deprotonating a water molecule and its subsequent nucleophilic attack on the adjacent phosphate. This reaction exposes a 3'-hydroxyl which is deprotonated by another activated water molecule (activated by an adjacent phosphate group). This reaction was proven unfavourable by QM/MM studies.
Step 1. A vDNA phosphate activates an adjacent water molecule which performs a nucleophilic attack on another phosphate of the vDNA. This cleaves the vDNA, leaving an exposed 3'-hydroxyl.
Step 2. A vDNA phosphate deprotonates the 3'-hydroxyl, creating a nucleophile.
Step 3. The deprotonated 3' oxygen of vDNA performs nucleophilic attack on the phosphate, adding itself to the hDNA.
Chemical components: overall product formed, proton transfer, coordination to a metal ion, bimolecular nucleophilic substitution
References: doi:https://doi.org/10.1021/ct500570g; 3'-processing and strand transfer catalysed by retroviral integrase in crystallo. (PMID:22580823); doi:https://doi.org/10.1021/ja304601k
